MNDA (myeloid cell nuclear differentiation antigen)
Homo sapiens, CollecTRI2

Regulator class: candidate transcription cofactor
Content: signed links from curated resources and from text mining of abstracts (ExTRI2); counts in brackets are statements of an increase or a decrease

Activated targets (13):
- RIGI (RNA sensor RIG-I): ExTRI2 (2 up, 0 down); PMID 33986530
- CYP19A1 (cytochrome P450 family 19 subfamily A member 1): ExTRI2; PMID 35593921
- MCL1 (MCL1 apoptosis regulator, BCL2 family member): ExTRI2; PMID 32682001, 20395555
- MMP13 (matrix metallopeptidase 13): ExTRI2; PMID 18636074
- DLK1 (delta like non-canonical Notch ligand 1): ExTRI2 (2 up, 0 down); PMID 12112016
- IRF3 (interferon regulatory factor 3): ExTRI2; PMID 20890285
- IFNB1 (interferon beta 1): ExTRI2 (5 up, 0 down); PMID 20890285, 29472103, 28529930
- GATA4 (GATA binding protein 4): ExTRI2; PMID 16556595
- CCL2 (C-C motif chemokine ligand 2): ExTRI2 (2 up, 0 down); PMID 22692455
- RUNX2 (RUNX family transcription factor 2): ExTRI2; PMID 17439944
- IFNA1 (interferon alpha 1): ExTRI2 (3 up, 0 down); PMID 35013241, 32641491
- NKX2-5 (NK2 homeobox 5): ExTRI2; PMID 16556595
- MAP1LC3A (microtubule associated protein 1 light chain 3 alpha): ExTRI2; PMID 28529930

Repressed targets (9):
- MDK (midkine): ExTRI2; PMID 18165224
- MAPK14 (mitogen-activated protein kinase 14): ExTRI2; PMID 18165224
- IL1B (interleukin 1 beta): ExTRI2; PMID 35404474
- DHFR (dihydrofolate reductase): ExTRI2; PMID 10951565
- AKT1 (AKT serine/threonine kinase 1): ExTRI2; PMID 18165224
- PPARG (peroxisome proliferator activated receptor gamma): ExTRI2 (1 up, 1 down); PMID 20444940
- PCNA (proliferating cell nuclear antigen): ExTRI2; PMID 10951565
- ID2 (inhibitor of DNA binding 2): ExTRI2; PMID 11940648
- SPN (sialophorin): ExTRI2; PMID 36867739

Targets with no sign in the literature, given a positive sign by the database's default rules (6):
- BCL2 (BCL2 apoptosis regulator): ExTRI2; PMID 32682001
- BGLAP (bone gamma-carboxyglutamate protein): ExTRI2; PMID 17439944
- IRF7 (interferon regulatory factor 7): ExTRI2; PMID 35013241
- NUCLEOLIN (nucleolin multifunctional protein): ExTRI2; PMID 8749721
- RB1 (RB transcriptional corepressor 1): ExTRI2; PMID 10951565
- SERPINA1 (serpin family A member 1): ExTRI2; PMID 35593921
